2-Methyl-5alpha-androst-2-en-17beta-ol acetate
KEGG compound C15421

[Properties]
* Formula: C22H34O2
* Exact mass: 330.2559
* Mol weight: 330.5042

[Cross-references]
* PubChem: 17396418
* ChEBI: 79922
* NIKKAJI: J2.794.416G
